2,4-nonadienal
Homo sapiens, Comparative Toxicogenomics Database, MeSH C412886

Interactions in context:
- AKR1B1 protein results in increased reduction of 2,4-nonadienal (PMID 9890881)
- GNA15 protein results in increased susceptibility to 2,4-nonadienal (PMID 15598656)
- [GNA15 protein results in increased susceptibility to 2,4-nonadienal] which results in increased activity of OR1A1B protein (PMID 15598656)
